Text mining of the figure suggests these Homo sapiens genes: RNASEH1, DNA2, FEN1

Caption: A. Base excision repair pathways in mammalian mitochondria. An oxidized or damaged base is excised by a specific glycosylase, leaving an abasic site after which APE1 generates a strand break 5′ to the lesion and a 5′deoxyribose phosphate group on the downstream DNA. Repair can proceed via the SN-BER pathway (left) or the LP-BER pathway (right). In SN-BER, the single nucleotide gap is filled by Polγ and the 5′dRP moiety is removed by Polγ’s dRP lyase activity to make a ligatable substrate. In LP-BER, DNA synthesis by Polγ displaces the downstream strand to produce a 5′flap structure, which can be processed by DNA2 and FEN1. B. Possible involvement of DNA2 during mtDNA replication. Polγ is expected to encounter leftover RNA primers when terminating replication of circular mtDNA (continuous synthesis) or during Okazaki fragment maturation (discontinuous synthesis). If this RNA is not removed by RNaseH1, strand displacement DNA synthesis by Polγ generates an RNA-containing flap structure that is removed by DNA2 and processed further by FEN1 prior to ligation.
Paper: DNA2 Resolves Expanding Flap in Mitochondrial Base Excision Repair. William C. Copeland, et al. Mol Cell. 2008 Nov 21;32(4):457-458. PMC3967838, Figure 1
Pathway figure: DNA2 Resolves Expanding Flap in Mitochondrial Base Excision Repair
